Molybdopterin biosynthesis in Drosophila willistoni (Fruit fly)

Class: Cofactor biosynthesis

Member: Molybdopterin synthase catalytic subunit, gene Mocs2B, UniProt B4NJW0, EC 2.8.1.12
  2 [molybdopterin-synthase sulfur-carrier protein]-C-terminal-Gly-aminoethanethioate + cyclic pyranopterin phosphate + H2O = molybdopterin + 2 [molybdopterin-synthase sulfur-carrier protein]-C-terminal Gly-Gly + 2 H(+) [RHEA:26333]
  Location: Cytoplasm
  Function: Catalytic subunit of the molybdopterin synthase complex, a complex that catalyzes the conversion of precursor Z into molybdopterin. Acts by mediating the incorporation of 2 sulfur atoms from thiocarboxylated Mocs2A into precursor Z to generate a dithiolene group.
  Evidence for the pathway: by sequence model
Member: Adenylyltransferase and sulfurtransferase MOCS3, gene Uba4, UniProt B4N7R4, EC 2.7.7.80, 2.8.1.11
  [molybdopterin-synthase sulfur-carrier protein]-C-terminal Gly-Gly + ATP + H(+) = [molybdopterin-synthase sulfur-carrier protein]-C-terminal Gly-Gly-AMP + diphosphate [RHEA:43616]
  [molybdopterin-synthase sulfur-carrier protein]-C-terminal Gly-Gly-AMP + S-sulfanyl-L-cysteinyl-[cysteine desulfurase] + AH2 = [molybdopterin-synthase sulfur-carrier protein]-C-terminal-Gly-aminoethanethioate + L-cysteinyl-[cysteine desulfurase] + A + AMP + 2 H(+) [RHEA:48612]
  Cofactors: Zn(2+)
  Location: Cytoplasm, cytosol
  Evidence for the pathway: by sequence model
Member: Molybdenum cofactor sulfurase, gene mal, UniProt B4N1V2, EC 2.8.1.9
  Mo-molybdopterin + L-cysteine + AH2 = thio-Mo-molybdopterin + L-alanine + A + H2O [RHEA:42636]
  Cofactors: pyridoxal 5'-phosphate
  Function: Sulfurates the molybdenum cofactor. Sulfation of molybdenum is essential for xanthine dehydrogenase (XDH) and aldehyde oxidase (ADO) enzymes in which molybdenum cofactor is liganded by 1 oxygen and 1 sulfur atom in active form.
  Evidence for the pathway: by similarity
